3beta-Hydroxy-9beta-pimara-7,15-dien-19,6beta-olide (cpd28871) in ModelSEED biochemistry

formula C20H28O3, charge 0, mass 316.439

Synonyms: 3beta-Hydroxy-9beta-pimara-7,15-diene-19,6beta-olide

Formed in:
- 9beta-hydroxy-pimara-7,15-diene <=> 3beta-Hydroxy-9beta-pimara-7,15-dien-19,6beta-olide (rxn28867, EC 1.14.14.1)
Consumed in:
- 3beta-Hydroxy-9beta-pimara-7,15-dien-19,6beta-olide <=> 2 H+ + momilactone A (rxn28868)